Caption: Schematic of the biosynthetic pathway leading to erythromycin A (1) in the bacterium Saccharopolyspora erythraea. The first stage of biosynthesis occurs on a modular polyketide synthase (PKS) incorporating three gigantic multienzyme polypeptides, DEBS 1, 2 and 3. Each of these subunits contains two chain extension modules, while DEBS 1 additionally incorporates a loading module to initiate the biosynthesis, and DEBS 3, a termination module, consisting of a thioesterase (TE) domain. Each of the chain extension modules includes three essential domains (ketosynthase (KS), acyl transferase (AT) and acyl carrier protein (ACP)), and a variable complement of processing activities (ketoreductase (KR), dehydratase (DH) and enoyl reductase (ER)). The number and character of the variable domains correlates precisely with the structure of the resulting intermediates (the building block added at each stage is color-coded to match the module responsible). Following release of the chain from the PKS, the first free intermediate, 6-deoxyerythronolide B, is further modified by a series of post-PKS enzymes to yield the final, bioactive metabolite.
Paper: Polyketide stereocontrol: a study in chemical biology. Kira J Weissman. Beilstein J Org Chem. 2017;13:348-371. PMC5331325, Figure 3
Pathway figure: Schematic of the biosynthetic pathway leading to erythromycin A (1) in the bacterium Saccharopolyspora erythraea
